Yersinia YopH to ITGA/B-FAK-RAC signaling pathway
KEGG network element N01110, Homo sapiens
Type: Pathogen

[Definition]
YopH -| BCAR1

[Steps]
1. YopH (yopH) inhibits BCAR1.

[Perturbants]
- K23474 (YopH)  yopH; tyrosine-protein phosphatase YopH

[Genes]
- BCAR1; BCAR1 scaffold protein, Cas family member (GeneID 9564)

[Network maps]
- Yersinia (nt06183)

[Pathways]
- Yersinia infection (hsa05135)

[Diseases]
- Plague (H00297)
- Yersiniosis (H00298)

[References]
- Black DS et al. Identification of an amino-terminal substrate-binding domain in the Yersinia tyrosine phosphatase that is required for efficient recognition of focal adhesion targets. Mol Microbiol 29:1263-74 (1998) PMID:9767593
- Persson C et al. The PTPase YopH inhibits uptake of Yersinia, tyrosine phosphorylation of p130Cas and FAK, and the associated accumulation of these proteins in peripheral focal adhesions. EMBO J 16:2307-18 (1997) PMID:9171345
- Black DS and Bliska JB. Identification of p130Cas as a substrate of Yersinia YopH (Yop51), a bacterial protein tyrosine phosphatase that translocates into mammalian cells and targets focal adhesions. EMBO J 16:2730-44 (1997) PMID:9184219
- Fallman M and Gustavsson A. Cellular mechanisms of bacterial internalization counteracted by Yersinia. Int Rev Cytol 246:135-88 (2005) doi:10.1016/S0074-7696(05)46004-0
